L-histidine biosynthesis in Lachnoclostridium phytofermentans (strain ATCC 700394 / DSM 18823 / ISDg) (Clostridium phytofermentans)

Class: Amino-acid biosynthesis

Sub-pathway: L-histidine from 5-phospho-alpha-D-ribose 1-diphosphate
Step 1 of 9: ATP phosphoribosyltransferase, gene hisG (Cphy_2786), UniProt A9KNX6, EC 2.4.2.17
  1-(5-phospho-beta-D-ribosyl)-ATP + diphosphate = 5-phospho-alpha-D-ribose 1-diphosphate + ATP [RHEA:18473]
  Location: Cytoplasm
  Function: Catalyzes the condensation of ATP and 5-phosphoribose 1-diphosphate to form N'-(5'-phosphoribosyl)-ATP (PR-ATP). Has a crucial role in the pathway because the rate of histidine biosynthesis seems to be controlled primarily by regulation of HisG enzymatic activity.
  Evidence for the pathway: by sequence model
Step 4 of 9: 1-(5-phosphoribosyl)-5-[(5-phosphoribosylamino)methylideneamino] imidazole-4-carboxamide isomerase, gene hisA (Cphy_2783), UniProt A9KNX3, EC 5.3.1.16
  1-(5-phospho-beta-D-ribosyl)-5-[(5-phospho-beta-D-ribosylamino)methylideneamino]imidazole-4-carboxamide = 5-[(5-phospho-1-deoxy-D-ribulos-1-ylimino)methylamino]-1-(5-phospho-beta-D-ribosyl)imidazole-4-carboxamide [RHEA:15469]
  Location: Cytoplasm
  Evidence for the pathway: by sequence model
Step 5 of 9: Imidazole glycerol phosphate synthase subunit HisF, gene hisF (Cphy_2840), UniProt A9KP30, EC 4.3.2.10
  5-[(5-phospho-1-deoxy-D-ribulos-1-ylimino)methylamino]-1-(5-phospho-beta-D-ribosyl)imidazole-4-carboxamide + L-glutamine = D-erythro-1-(imidazol-4-yl)glycerol 3-phosphate + 5-amino-1-(5-phospho-beta-D-ribosyl)imidazole-4-carboxamide + L-glutamate + H(+) [RHEA:24793]
  Location: Cytoplasm
  Function: IGPS catalyzes the conversion of PRFAR and glutamine to IGP, AICAR and glutamate. The HisF subunit catalyzes the cyclization activity that produces IGP and AICAR from PRFAR using the ammonia provided by the HisH subunit.
  Evidence for the pathway: by sequence model
Step 6 of 9: Imidazoleglycerol-phosphate dehydratase, gene hisB (Cphy_2784), UniProt A9KNX4, EC 4.2.1.19
  D-erythro-1-(imidazol-4-yl)glycerol 3-phosphate = 3-(imidazol-4-yl)-2-oxopropyl phosphate + H2O [RHEA:11040]
  Location: Cytoplasm
  Evidence for the pathway: by sequence model
